Cadmium
Laeonereis acuta, Comparative Toxicogenomics Database, MeSH D002104

Cadmium results in decreased activity of protein:
- CAT (PMID 16704067)

Cadmium results in increased expression of mRNA:
- GCLC (PMID 16769250)
